PAM and Copper – a Gene/Nutrient Interaction Critical to Nervous System Function
PAM and Copper – a Gene/Nutrient Interaction Critical to Nervous System Function. Danielle Bousquet-Moore, et al. J Neurosci Res. ;88(12):2535-2545. PMC3732055, F2

The proteins encoded by the 3 major PAM splice variants (PAM-1, -2, and -3) are shown above the dotted line: paired basic cleavage sites are indicated by vertical black ovals; the pro-region is removed early in the biosynthetic pathway; the transmembrane domain (TMD) is marked. The major protein products resulting from intragranular, cell surface and endosomal endoproteolytic processing of PAM-1 are shown below the dotted line; cleavage sites are marked by red arrows. The major fate of each isoform or cleavage product is indicated to the right of the diagram.

Candidate Homo sapiens genes, from OCR of the figure and alias matching: F11R, SLC7A5, TTN, PAM
